Secondary metabolite biosynthesis in Aspergillus fumigatus (strain CBS 144.89 / FGSC A1163 / CEA10) (Neosartorya fumigata)

Class: Secondary metabolite biosynthesis

Member: Squalene hopane cyclase afumA, gene afumA, UniProt B0Y565, EC 5.4.99.-
  Function: Squalene hopane cyclase; part of the gene cluster that mediates the biosynthesis fumihopaside A, a hopane-type glucoside that enhances the thermotolerance and UV resistance of N.fumigata (PubMed:30977375). The first step of fumihopaside A biosynthesis is performed by the squalene hopane cyclase afumA that catalyzes the cyclization of 3S-oxidosqualene into the hopene 21-beta-H-hopane-3-beta,22-diol (PubMed:30977375). The cytochrome P450 monooxygenase afumB is responsible for both hydroxylation at C-24 and oxidations at C-30 of the afumA product (PubMed:30977375). The glycosyltransferase afumC then catalyzes the glycosylation at C-24, using UDP-D-glucose as a donor, to produce fumihopaside A (PubMed:30977375). AfumC is also able to accept UDP-D-galactose and UDP-D-glucuronic acid as donors to yield minor derivatives (PubMed:30977375). Fumihopaside B, another minor derivative produced, is different from fumihopaside A due to the presence of a double bond between C-22 and C-29 (PubMed:30977375).
  Evidence for the pathway: experimental (PMID:30977375)
Member: Cytochrome P450 monooxygenase afumB, gene afumB, UniProt B0Y566, EC 1.-.-.-
  Cofactors: heme
  Location: Membrane; Single-pass membrane protein
  Function: Cytochrome P450 monooxygenase; part of the gene cluster that mediates the biosynthesis fumihopaside A, a hopane-type glucoside that enhances the thermotolerance and UV resistance of N.fumigata (PubMed:30977375). The first step of fumihopaside A biosynthesis is performed by the squalene hopane cyclase afumA that catalyzes the cyclization of 3S-oxidosqualene into the hopene 21-beta-H-hopane-3-beta,22-diol (PubMed:30977375). The cytochrome P450 monooxygenase afumB is responsible for both hydroxylation at C-24 and oxidations at C-30 of the afumA product (PubMed:30977375). The glycosyltransferase afumC then catalyzes the glycosylation at C-24, using UDP-D-glucose as a donor, to produce fumihopaside A (PubMed:30977375). AfumC is also able to accept UDP-D-galactose and UDP-D-glucuronic acid as donors to yield minor derivatives (PubMed:30977375). Fumihopaside B, another minor derivative produced, is different from fumihopaside A due to the presence of a double bond between C-22 and C-29 (PubMed:30977375).
  Evidence for the pathway: experimental (PMID:30977375)
Member: Glycosyltransferase afumC, gene afumC, UniProt B0Y567, EC 2.4.1.-
  Regulation: Activity is significantly decreased by addition of divalent cations such as Mg(2+), Mn(2+), Zn(2+), Ca(2+), Co(2+), Cu(2+), and Ni(2+); while Fe(2+) has little effect.
  Function: Glycosyltransferase; part of the gene cluster that mediates the biosynthesis fumihopaside A, a hopane-type glucoside that enhances the thermotolerance and UV resistance of N.fumigata (PubMed:30977375). The first step of fumihopaside A biosynthesis is performed by the squalene hopane cyclase afumA that catalyzes the cyclization of 3S-oxidosqualene into the hopene 21-beta-H-hopane-3-beta,22-diol (PubMed:30977375). The cytochrome P450 monooxygenase afumB is responsible for both hydroxylation at C-24 and oxidations at C-30 of the afumA product (PubMed:30977375). The glycosyltransferase afumC then catalyzes the glycosylation at C-24, using UDP-D-glucose as a donor, to produce fumihopaside A (PubMed:30977375). AfumC is also able to accept UDP-D-galactose and UDP-D-glucuronic acid as donors to yield minor derivatives (PubMed:30977375). Fumihopaside B, another minor derivative produced, is different from fumihopaside A due to the presence of a double bond between C-22 and C-29 (PubMed:30977375).
  Evidence for the pathway: experimental (PMID:30977375)
Member: O-methyltransferase hasC, gene hasC, UniProt B0XWK9, EC 2.1.1.-
  Function: O-methyltransferase; part of the gene cluster that mediates the biosynthesis of hexadehydro-astechrome (HAS), a tryptophan-derived iron(III)-complex that acts as a virulence factor in infected mice (PubMed:23360537). Within the pathway, hasC, with the cytochrome P450 monooxygenase hasH and the FAD-linked oxidoreductase hasG, convert the hasE-prenylated Trp-Ala-dipeptide into an O-methylated diketopiperazine that is then released from the hasD NRPS (PubMed:23360537). The HAS biosynthesis begins with the synthesis of a tethered Trp-Ala dipeptide by the NRPS hasD. The 7-dimethylallyltryptophan synthase hasE then catalyzes the prenylation of the hasD-tethered tryptophan or the resulting tethered Trp-Ala dipeptide at the C-7 position of the indole moiety. HAS biosynthesis continues via tethered intermediates with the succesive actions of the cytochrome P450 monooxygenase hasH, the O-methyltransferase hasC, and the FAD-linked oxidoreductase hasG. The resulting O-methylated diketopiperazine is then released from hasD. Finally, three O-methylated diketopiperazine molecules assemble in a trimeric complex with Fe(III) to produce hexadehydro-astechrome (PubMed:23360537).
  Evidence for the pathway: experimental (PMID:23360537)
Member: Nonribosomal peptide synthetase hasD, gene hasD, UniProt B0XWK8, EC 6.3.2.-
  Cofactors: pantetheine 4'-phosphate
  Function: Nonribosomal peptide synthetase; part of the gene cluster that mediates the biosynthesis of hexadehydro-astechrome (HAS), a tryptophan-derived iron(III)-complex that acts as a virulence factor in infected mice (PubMed:23360537). Within the pathway, the NRPS condenses tryptophan and alanine to produce the Trp-Ala dipeptide (PubMed:23360537). The 7-dimethylallyltryptophan synthase hasE then catalyzes the prenylation of the hasD-tethered tryptophan or the resulting tethered Trp-Ala dipeptide at the C-7 position of the indole moiety. HAS biosynthesis continues via tethered intermediates with the succesive actions of the cytochrome P450 monooxygenase hasH, the O-methyltransferase hasC, and the FAD-linked oxidoreductase hasG. The resulting O-methylated diketopiperazine is then released from hasD. Finally, three O-methylated diketopiperazine molecules assemble in a trimeric complex with Fe(III) to produce hexadehydro-astechrome (PubMed:23360537).
  Evidence for the pathway: experimental (PMID:23360537)
Member: 7-dimethylallyltryptophan synthase hasE, gene hasE, UniProt B0XWK7, EC 2.5.1.80, 3.4.11.17
  dimethylallyl diphosphate + L-tryptophan = 7-(3-methylbut-2-enyl)-L-tryptophan + diphosphate [RHEA:30563] PMID:17906140, PMID:18481055
  an N-terminal L-tryptophanyl-L-alpha-aminoacyl-[peptide] + H2O => an N-terminal L-alpha-aminoacyl-[peptide] + L-tryptophan [RHEA:72999] PMID:18635009
  Evidence for the pathway: experimental (PMID:23360537)
Member: FAD-linked oxidoreductase hasG, gene hasG, UniProt B0XWK5, EC 1.1.1.-
  Cofactors: FAD
  Function: FAD-linked oxidoreductase; part of the gene cluster that mediates the biosynthesis of hexadehydro-astechrome (HAS), a tryptophan-derived iron(III)-complex that acts as a virulence factor in infected mice (PubMed:23360537). Within the pathway, hasG converts the prenyl to a methylbutadienyl side chain (PubMed:23360537). The HAS biosynthesis begins with the synthesis of a tethered Trp-Ala dipeptide by the NRPS hasD. The 7-dimethylallyltryptophan synthase hasE then catalyzes the prenylation of the hasD-tethered tryptophan or the resulting tethered Trp-Ala dipeptide at the C-7 position of the indole moiety. HAS biosynthesis continues via tethered intermediates with the succesive actions of the cytochrome P450 monooxygenase hasH, the O-methyltransferase hasC, and the FAD-linked oxidoreductase hasG. The resulting O-methylated diketopiperazine is then released from hasD. Finally, three O-methylated diketopiperazine molecules assemble in a trimeric complex with Fe(III) to produce hexadehydro-astechrome (PubMed:23360537).
  Evidence for the pathway: experimental (PMID:23360537)
Member: Cytochrome P450 monooxygenase hasH, gene hasH, UniProt B0XWK4, EC 1.-.-.-
  Cofactors: heme
  Location: Membrane; Single-pass membrane protein
  Function: Cytochrome P450 monooxygenase; part of the gene cluster that mediates the biosynthesis of hexadehydro-astechrome (HAS), a tryptophan-derived iron(III)-complex that acts as a virulence factor in infected mice (PubMed:23360537). Within the pathway, hasH, with the O-methyltransferase hasC and the FAD-linked oxidoreductase hasG, convert the hasE-prenylated Trp-Ala dipeptide into an O-methylated diketopiperazine that is then released from the hasD NRPS (PubMed:23360537). The HAS biosynthesis begins with the synthesis of a tethered Trp-Ala dipeptide by the NRPS hasD. The 7-dimethylallyltryptophan synthase hasE then catalyzes the prenylation of the hasD-tethered tryptophan or the resulting tethered Trp-Ala dipeptide at the C-7 position of the indole moiety. HAS biosynthesis continues via tethered intermediates with the succesive action of the cytochrome P450 monooxygenase hasH, the O-methyltransferase hasC, and the FAD-linked oxidoreductase hasG. The resulting O-methylated diketopiperazine is then released from hasD. Finally, three O-methylated diketopiperazine molecules assemble in a trimeric complex with Fe(III) to produce hexadehydro-astechrome (PubMed:23360537).
  Evidence for the pathway: experimental (PMID:23360537)
Member: Aminoacyl transferase sphA, gene sphA, UniProt B0XZV7, EC 2.3.1.-
  aminomalonate + (3R)-hydroxyoctadeca-4,10-dienoyl-[ACP] => 3-oxopresphingofungin + holo-[ACP] + CO2 [RHEA:81151] PMID:35023724
  Cofactors: pyridoxal 5'-phosphate
  Evidence for the pathway: experimental (PMID:35023724)
Member: Highly reducing polyketide synthase sphB, gene sphB, UniProt B0XZV6, EC 2.3.1.-
  holo-[ACP] + 8 malonyl-CoA + acetyl-CoA + 5 AH2 + 8 NADPH + 16 H(+) => (3R)-hydroxyoctadeca-4,10-dienoyl-[ACP] + 5 A + 8 CO2 + 8 NADP(+) + 9 CoA + 7 H2O [RHEA:81147] PMID:35023724
  Cofactors: pantetheine 4'-phosphate
  Evidence for the pathway: experimental (PMID:35023724)
Member: Dioxygenase sphC, gene sphC, UniProt B0XZV5, EC 1.14.11.-
  sphingofungin B1 + 2-oxoglutarate + O2 => sphingofungin B + succinate + CO2 [RHEA:81167] PMID:35023724
  Cofactors: Fe cation
  Evidence for the pathway: experimental (PMID:35023724)
Member: Acetyltransferase sphE, gene sphE, UniProt B0XZV3, EC 2.3.1.-
  sphingofungin B + acetyl-CoA => sphingofungin C + CoA [RHEA:81171] PMID:35023724
  Function: Acetyltransferase; part of the gene cluster that mediates the biosynthesis of sphingofungins, bioactive molecules acting as sphingolipid inhibitors via inhibiting serine palmitoyl transferase (SPT) (PubMed:35023724). Within the pathway, sphE catalyzes the O-acetylation of the C-5 hydroxyl group of sphingofungin B to produce sphingofungin C. SphE can also convert sphingofungin B1 into sphingofungin C1 and sphingofungin B2 into sphingofungin C2 (PubMed:35023724). Sphingofungin biosynthesis starts with the PKS sphB that produces an C18 polyketide precursor 3-hydroxyoctadeca-4,10-dienoyl-ACP containing one delta-6 desaturation and one delta-12 desaturation. The aminoacyl transferase sphA uses the sphB product to produce 3-keto-presphingofungin by adding an aminomalonate molecule. SphF then reduces the C-3 ketone of 3-keto-presphingofungin which leads to presphingofungin. The cytochrome P450 monooxygenase sphH converts presphingofungin into sphingofungin B1 which is further converted to sphingofungin B by the dioxygenase sphC. SphC is also able to convert presphingofungin into sphingofungin B2. The acetyltransferase sphE acetylates sphingofungin B to produce sphingofungin C, but can also convert sphingofungin B1 into sphingofungin C1 and sphingofungin B2 into sphingofungin C2. Finally, sphingofungin C can be spontaneously converted into sphingofungin D (PubMed:35023724).
  Evidence for the pathway: experimental (PMID:35023724)
Member: Ketoreductase sphF, gene sphF, UniProt B0XZV2, EC 1.-.-.-
  3-oxopresphingofungin + NADPH + 2 H(+) => presphingofungin + NADP(+) [RHEA:81159] PMID:35023724
  Location: Membrane; Single-pass membrane protein
  Function: Ketoreductase; part of the gene cluster that mediates the biosynthesis of sphingofungins, bioactive molecules acting as sphingolipid inhibitors via inhibiting serine palmitoyl transferase (SPT) (PubMed:35023724). Within the pathway, sphF catalyzes the reduction of the C-3 ketone of 3-keto-presphingofungin to produce presphingofungin (PubMed:35023724). Sphingofungin biosynthesis starts with the PKS sphB that produces an C18 polyketide precursor 3-hydroxyoctadeca-4,10-dienoyl-ACP containing one delta-6 desaturation and one delta-12 desaturation. The aminoacyl transferase sphA uses the sphB product to produce 3-keto-presphingofungin by adding an aminomalonate molecule. SphF then reduces the C-3 ketone of 3-keto-presphingofungin which leads to presphingofungin. The cytochrome P450 monooxygenase sphH converts presphingofungin into sphingofungin B1 which is further converted to sphingofungin B by the dioxygenase sphC. SphC is also able to convert presphingofungin into sphingofungin B2. The acetyltransferase sphE acetylates sphingofungin B to produce sphingofungin C, but can also convert sphingofungin B1 into sphingofungin C1 and sphingofungin B2 into sphingofungin C2. Finally, sphingofungin C can be spontaneously converted into sphingofungin D (PubMed:35023724).
  Evidence for the pathway: experimental (PMID:35023724)
Member: Cytochrome P450 monooxygenase sphH, gene sphH, UniProt B0XZV0, EC 1.-.-.-
  presphingofungin + 2 reduced [NADPH--hemoprotein reductase] + O2 => sphingofungin B1 + 2 oxidized [NADPH--hemoprotein reductase] + H2O + 2 H(+) [RHEA:81163] PMID:35023724
  Cofactors: heme
  Location: Membrane; Multi-pass membrane protein
  Function: Cytochrome P450 monooxygenase; part of the gene cluster that mediates the biosynthesis of sphingofungins, bioactive molecules acting as sphingolipid inhibitors via inhibiting serine palmitoyl transferase (SPT) (PubMed:35023724). Within the pathway, sphH catalyzes the conversion of presphingofungin into sphingofungin B1 via hydroxylagtion at position C-14 (PubMed:35023724). Sphingofungin biosynthesis starts with the PKS sphB that produces an C18 polyketide precursor 3-hydroxyoctadeca-4,10-dienoyl-ACP containing one delta-6 desaturation and one delta-12 desaturation. The aminoacyl transferase sphA uses the sphB product to produce 3-keto-presphingofungin by adding an aminomalonate molecule. SphF then reduces the C-3 ketone of 3-keto-presphingofungin which leads to presphingofungin. The cytochrome P450 monooxygenase sphH converts presphingofungin into sphingofungin B1 which is further converted to sphingofungin B by the dioxygenase sphC. SphC is also able to convert presphingofungin into sphingofungin B2. The acetyltransferase sphE acetylates sphingofungin B to produce sphingofungin C, but can also convert sphingofungin B1 into sphingofungin C1 and sphingofungin B2 into sphingofungin C2. Finally, sphingofungin C can be spontaneously converted into sphingofungin D (PubMed:35023724).
  Evidence for the pathway: experimental (PMID:35023724)
